Alternate Carbon Metabolism in Klebsiella pneumoniae subsp. pneumoniae MGH 78578
Subsystem of iYL1228, a genome-scale metabolic model of Klebsiella pneumoniae subsp. pneumoniae MGH 78578. It holds 143 reactions and 128 genes.

- (S)-Propane-1,2-diol [extracellular space] ⇌ (S)-Propane-1,2-diol [cytosol]. S-Propane-1,2-diol facilitated transport, encoded by pduF [KPN_03202]. MetaNetX MNXR94684.
- (S)-Propane-1,2-diol → H2O + Propanal in the cytosol. Propanediol dehydratase (EC 4.2.1.28), encoded by pduD [KPN_03206] and pduC [KPN_03205] and pduE [KPN_03207]. MetaNetX MNXR103104.
- H+ + Nicotinamide adenine dinucleotide - reduced + Propanal → Nicotinamide adenine dinucleotide + 1-Propanol in the cytosol. Alcohol dehydrogenase Propanal (EC 1.1.1.202, 1.1.1.21, 1.1.1.2, 1.1.1.1, 1.1.1.51), encoded by pduQ [KPN_03217]. KEGG R02377; MetaNetX MNXR95727.
- H2O + Nicotinamide adenine dinucleotide phosphate + Propanal → 2 H+ + Nicotinamide adenine dinucleotide phosphate - reduced + Propionate (n-C3:0) in the cytosol. Aldehyde dehydrogenase (propanal, NADP), encoded by aldB [KPN_02991]. MetaNetX MNXR95754.
- ADP C10H12N5O10P2 + Propanoyl phosphate ⇌ ATP C10H12N5O13P3 + Propionate (n-C3:0) in the cytosol. Propionate kinase (EC 2.7.2.15), encoded by pduW [KPN_03222] or otsB [KPN_02393] or tdcD [KPN_02293]. MetaNetX MNXR95897.
- Coenzyme A + Nicotinamide adenine dinucleotide + Propanal → H+ + Nicotinamide adenine dinucleotide - reduced + Propanoyl-CoA in the cytosol. Methylmalonate-semialdehyde dehydrogenase (propanol) (EC 1.2.1.87), encoded by pduP [KPN_03216]. Rhea 36028, 36027; KEGG R09097; MetaNetX MNXR101664.
- Phosphate + Propanoyl-CoA → Coenzyme A + Propanoyl phosphate in the cytosol. Phosphate acetyltransferase (EC 2.3.1.8, 2.3.1.222), encoded by pta [KPN_02688]. Rhea 28046, 28049; KEGG R00921; MetaNetX MNXR102416.
- 2-Dehydro-D-gluconate + H+ + Nicotinamide adenine dinucleotide - reduced → D-Gluconate + Nicotinamide adenine dinucleotide in the cytosol. 2-dehydro-D-gluconate reductase (NADH), encoded by tkrA [KPN_03915]. Rhea 27912, 27911; MetaNetX MNXR94783.
- ATP C10H12N5O13P3 + D-Gluconate → 6-Phospho-D-gluconate + ADP C10H12N5O10P2 + H+ in the cytosol. Gluconokinase (EC 2.7.1.12), encoded by gntK [KPN_03801]. Rhea 19434, 19436; KEGG R01737; MetaNetX MNXR100390.
- 2-Dehydro-D-gluconate + H+ + Nicotinamide adenine dinucleotide phosphate - reduced → D-Gluconate + Nicotinamide adenine dinucleotide phosphate in the cytosol. 2-dehydro-D-gluconate reductase (NADPH) (EC 1.1.1.215), encoded by tkrA [KPN_03915]. Rhea 16656, 16655; KEGG R01739; MetaNetX MNXR94784.
- 3-hydroxycinnamic acid + H+ + Nicotinamide adenine dinucleotide - reduced + O2 → 2,3-dihydroxicinnamic acid + H2O + Nicotinamide adenine dinucleotide in the cytosol. 3-hydroxycinnamate hydroxylase (EC 1.14.13.127), encoded by mhpA [KPN_02122]. Rhea 27849, 27847; KEGG R06787; MetaNetX MNXR94893.
- 2,3-dihydroxicinnamic acid + O2 → H+ + 2-hydroxy-6-ketononatrienedioate in the cytosol. 2,3-dihydroxycinnamate 1,2-dioxygenase (EC 1.13.11.16), encoded by mhpB [KPN_02121]. KEGG R06788; MetaNetX MNXR97379.
- H2O + 2-hydroxy-6-ketononatrienedioate → Fumarate + H+ + 2-Oxopent-4-enoate in the cytosol. 2-hydroxy-6-ketononotrienedioate hydrolase (EC 3.7.1.14), encoded by mhpC [KPN_02120]. MetaNetX MNXR138519.
- H2O + 2-Oxopent-4-enoate → 4-Hydroxy-2-oxopentanoate in the cytosol. 2-oxopent-4-enoate hydratase (EC 4.2.1.80), encoded by mhpD [KPN_02119]. Rhea 22582, 22581; MetaNetX MNXR126136.
- 4-Hydroxy-2-oxopentanoate → Acetaldehyde + Pyruvate in the cytosol. 4-hydroxy-2-oxopentanoate aldolase (EC 4.1.3.39, 4.1.2.n4), encoded by mhpE [KPN_02117]. KEGG R00750; MetaNetX MNXR100679.
- Acetaldehyde + H2O + Nicotinamide adenine dinucleotide → Acetate + 2 H+ + Nicotinamide adenine dinucleotide - reduced in the cytosol. Aldehyde dehydrogenase (acetaldehyde, NAD) (EC 1.2.1.3, 1.2.1.5), encoded by KPN_01018. Rhea 25294, 25297; KEGG R00710; MetaNetX MNXR95749.
- Acetaldehyde + H2O + Nicotinamide adenine dinucleotide phosphate → Acetate + 2 H+ + Nicotinamide adenine dinucleotide phosphate - reduced in the cytosol. Aldehyde dehydrogenase (acetaldehyde, NADP) (EC 1.2.1.4, 1.2.1.-, 1.2.1.5), encoded by aldB [KPN_02991]. Rhea 25298, 25300; KEGG R00711; MetaNetX MNXR95750.
- 2-Dehydro-3-deoxy-D-galactonate 6-phosphate ⇌ Glyceraldehyde 3-phosphate + Pyruvate in the cytosol. 2-dehydro-3-deoxy-6-phosphogalactonate aldolase (EC 4.1.2.21, 4.1.2.55), encoded by dgoA [KPN_04096]. Rhea 24464, 24466; KEGG R01064; MetaNetX MNXR97220.
- D-Tagatose 1,6-biphosphate ⇌ Dihydroxyacetone phosphate + Glyceraldehyde 3-phosphate in the cytosol. Tagatose-bisphosphate aldolase (EC 4.1.2.40), encoded by gatZ [KPN_03547] and gatY [KPN_03543]. Rhea 22949, 22950; KEGG R01069; MetaNetX MNXR104798.
- L-Fuculose 1-phosphate ⇌ Dihydroxyacetone phosphate + L-Lactaldehyde in the cytosol. L-fuculose 1-phosphate aldolase (EC 4.1.2.17), encoded by fucA [KPN_03151] or ygbL [KPN_01603]. Rhea 12934, 12936; KEGG R02262; MetaNetX MNXR99470.
- Glycerol 3-phosphate + Nicotinamide adenine dinucleotide phosphate ⇌ Dihydroxyacetone phosphate + H+ + Nicotinamide adenine dinucleotide phosphate - reduced in the cytosol. Glycerol-3-phosphate dehydrogenase (NADP) (EC 1.1.1.94), encoded by gpsA [KPN_03952]. Rhea 11096, 11099; KEGG R00844; MetaNetX MNXR99877.
- L-Rhamnulose 1-phosphate ⇌ Dihydroxyacetone phosphate + L-Lactaldehyde in the cytosol. Rhamnulose-1-phosphate aldolase (EC 4.1.2.19), encoded by rhaD [KPN_04211]. Rhea 19689, 19691; KEGG R02263; MetaNetX MNXR104043.
- H2O + L-Lactaldehyde + Nicotinamide adenine dinucleotide → 2 H+ + L-Lactate + Nicotinamide adenine dinucleotide - reduced in the cytosol. Lactaldehyde dehydrogenase (EC 1.2.1.22), encoded by aldA [KPN_01501]. Rhea 14279, 14277; KEGG R01446; MetaNetX MNXR101018.
- 3-(3-hydroxy-phenyl)propionate + H+ + Nicotinamide adenine dinucleotide - reduced + O2 → 3-(2,3-Dihydroxyphenyl)propanoate + H2O + Nicotinamide adenine dinucleotide in the cytosol. 3-(3-hydroxy-phenyl)propionate hydroxylase (EC 1.14.13.127), encoded by mhpA [KPN_02122]. Rhea 24786, 24787; KEGG R06786; MetaNetX MNXR94903.
- 3-(2,3-Dihydroxyphenyl)propanoate + O2 → H+ + 2-Hydroxy-6-oxonona-2,4-diene-1,9-dioate in the cytosol. 2,3-dihydroxypheylpropionate 1,2-dioxygenase (EC 1.13.11.16), encoded by mhpB [KPN_02121]. Rhea 23840, 23843; KEGG R04376; MetaNetX MNXR100695.
- H2O + 2-Hydroxy-6-oxonona-2,4-diene-1,9-dioate → H+ + 2-Oxopent-4-enoate + Succinate in the cytosol. 2-hydroxy-6-ketonona-2,4-dienedioic acid hydrolase (EC 3.7.1.14), encoded by mhpC [KPN_02120]. MetaNetX MNXR138518.
- D-Ribulose 5-phosphate ⇌ D-Arabinose 5-phosphate in the cytosol. Arabinose-5-phosphate isomerase (EC 5.3.1.13), encoded by gutQ [KPN_03043] or yrbH [KPN_03607]. Rhea 23105, 23107; KEGG R01530; MetaNetX MNXR95132.
- Adenosine + H2O → Adenine + D-Ribose in the cytosol. Adenosine hydrolase (EC 3.2.2.8, 3.2.2.7, 3.2.2.1), encoded by rihC [KPN_00025]. Rhea 18672, 18671; KEGG R01245; MetaNetX MNXR95459.
- ATP C10H12N5O13P3 + D-Ribose → ADP C10H12N5O10P2 + H+ + Alpha-D-Ribose 5-phosphate in the cytosol. Ribokinase (EC 2.7.1.15), encoded by rbsK [KPN_04157]. MetaNetX MNXR103431.
- H2O + Alpha-D-Ribose 5-phosphate → Phosphate + D-Ribose in the cytosol. Ribose 5-phosphate phosphatase, encoded by ybiV [KPN_00856]. MetaNetX MNXR103410.
- Alpha-D-Ribose 1-phosphate ⇌ Alpha-D-Ribose 5-phosphate in the cytosol. Phosphopentomutase (EC 5.4.2.7, 5.4.2.2), encoded by deoB [KPN_04839]. MetaNetX MNXR103115.
- 1,4-alpha-D-glucan → Maltohexaose in the cytosol. Alpha-amylase, encoded by amyA [KPN_02419]. MetaNetX MNXR95153.
- Maltose C12H22O11 + Maltohexaose → D-Glucose + Maltoheptaose in the cytosol. Amylomaltase (maltohexaose) (EC 2.4.1.25), encoded by malQ [KPN_03786]. MetaNetX MNXR95803.
- Acetyl-CoA + D-Glucose ⇌ 6-Acetyl-D-glucose + Coenzyme A in the cytosol. D-glucose O-acetyltransferase (EC 2.3.1.79), encoded by maa [KPN_00440]. MetaNetX MNXR143129.
- D-Glucose ⇌ D-Fructose in the cytosol. Xylose isomerase (EC 5.3.1.5), encoded by xylA [KPN_03929]. Rhea 28546, 28547; KEGG R00307; MetaNetX MNXR105254.
- ATP C10H12N5O13P3 + D-Fructose → ADP C10H12N5O10P2 + D-Fructose 6-phosphate + H+ in the cytosol. Hexokinase (D-fructose:ATP) (EC 2.7.1.1, 2.7.1.4), encoded by yajF [KPN_00337] or KPN_00516. KEGG R00867; MetaNetX MNXR100614.
- Allulose 6-phosphate ⇌ D-Fructose 6-phosphate in the cytosol. Allulose 6-phosphate epimerase (EC 5.1.3.-), encoded by KPN_01700. KEGG R09031; MetaNetX MNXR95774.
- D-Fructose 6-phosphate + H2O → D-Fructose + Phosphate in the cytosol. D-fructose 6-phosphate phosphatase, encoded by ybiV [KPN_00856]. MetaNetX MNXR99077.
- D-Mannose 6-phosphate ⇌ D-Fructose 6-phosphate in the cytosol. Mannose-6-phosphate isomerase (EC 5.3.1.8), encoded by manA [KPN_01515]. KEGG R01819; MetaNetX MNXR101382.
- D-Mannitol 1-phosphate + Nicotinamide adenine dinucleotide ⇌ D-Fructose 6-phosphate + H+ + Nicotinamide adenine dinucleotide - reduced in the cytosol. Mannitol-1-phosphate 5-dehydrogenase (EC 1.1.1.17), encoded by mtlD [KPN_03943]. Rhea 19664, 19663; KEGG R02703; MetaNetX MNXR101311.
- Nicotinamide adenine dinucleotide + D-Sorbitol 6-phosphate ⇌ D-Fructose 6-phosphate + H+ + Nicotinamide adenine dinucleotide - reduced in the cytosol. Sorbitol-6-phosphate dehydrogenase (EC 1.1.1.140), encoded by srlD [KPN_03040]. Rhea 19840, 19839; KEGG R05607; MetaNetX MNXR104285.
- H2O + Maltoheptaose → D-Glucose + Maltohexaose in the cytosol. Maltodextrin glucosidase (maltoheptaose) (EC 3.2.1.20), encoded by KPN_00852 or malZ [KPN_00344]. MetaNetX MNXR101623.
- H2O + Maltohexaose → D-Glucose + Maltopentaose in the cytosol. Maltodextrin glucosidase (maltohexaose) (EC 3.2.1.20), encoded by KPN_00852 or malZ [KPN_00344]. MetaNetX MNXR101622.
- Maltose C12H22O11 + Maltopentaose → D-Glucose + Maltohexaose in the cytosol. Amylomaltase (maltopentaose) (EC 2.4.1.25), encoded by malQ [KPN_03786]. MetaNetX MNXR95802.
- Maltohexaose + Phosphate ⇌ D-Glucose 1-phosphate + Maltopentaose in the cytosol. Maltodextrin phosphorylase (maltohexaose) (EC 2.4.1.1), encoded by malP [KPN_03787]. Rhea 29683, 29684; MetaNetX MNXR101633.
- Maltopentaose + Phosphate ⇌ D-Glucose 1-phosphate + Maltotetraose in the cytosol. Maltodextrin phosphorylase (maltopentaose) (EC 2.4.1.1), encoded by malP [KPN_03787]. Rhea 29650, 29647; MetaNetX MNXR101632.
- Maltoheptaose + Phosphate ⇌ D-Glucose 1-phosphate + Maltohexaose in the cytosol. Maltodextrin phosphorylase (maltoheptaose) (EC 2.4.1.1), encoded by malP [KPN_03787]. MetaNetX MNXR101634.
- D-Glucose 1-phosphate ⇌ D-Glucose 6-phosphate in the cytosol. Phosphoglucomutase (EC 5.4.2.2, 5.4.2.8, 5.4.2.5), encoded by yqaB [KPN_03021] or pgm [KPN_00711]. KEGG R08639; MetaNetX MNXR102548.
- D-Glucose 6-phosphate + UDPglucose → H+ + Alpha,alpha'-Trehalose 6-phosphate + UDP C9H11N2O12P2 in the cytosol. Alpha,alpha-trehalose-phosphate synthase (UDP-forming) (EC 2.4.1.15), encoded by otsA [KPN_02392]. Rhea 18890, 18891; KEGG R00836, R06043; MetaNetX MNXR143415.
- H2O + Alpha,alpha'-Trehalose 6-phosphate → D-Glucose 6-phosphate + D-Glucose in the cytosol. Trehalose-6-phosphate hydrolase (EC 3.2.1.93, 3.2.1.122), encoded by treC [KPN_04651]. Rhea 23009, 23010; KEGG R06113, R00837; MetaNetX MNXR104925.
- H2O + Alpha,alpha'-Trehalose 6-phosphate → Phosphate + Trehalose in the cytosol. Trehalose-phosphatase (EC 3.1.3.12), encoded by otsB [KPN_02393] or tdcD [KPN_02293]. Rhea 23420, 23423; KEGG R02778, R06228; MetaNetX MNXR104926.
- H2O + Trehalose → 2 D-Glucose in the cytosol. Alpha,alpha-trehalase (EC 3.2.1.28), encoded by treF [KPN_03869]. Rhea 20868, 20869; KEGG R00010, R06103; MetaNetX MNXR95163.
- Alpha-D-Galactose 1-phosphate + UDPglucose ⇌ D-Glucose 1-phosphate + UDPgalactose in the cytosol. UDPglucose--hexose-1-phosphate uridylyltransferase (EC 2.7.7.12), encoded by galT [KPN_00772]. Rhea 13989, 13991; KEGG R00955; MetaNetX MNXR143436.
- UDPglucose ⇌ UDPgalactose in the cytosol. UDPglucose 4-epimerase (EC 5.1.3.2), encoded by galE [KPN_00773]. Rhea 22170, 22168; KEGG R00291; MetaNetX MNXR143428.
- Maltose C12H22O11 + Maltotetraose → D-Glucose + Maltopentaose in the cytosol. Amylomaltase (maltotetraose) (EC 2.4.1.25), encoded by malQ [KPN_03786]. MetaNetX MNXR95801.
- H2O + Maltopentaose → D-Glucose + Maltotetraose in the cytosol. Maltodextrin glucosidase (maltopentaose) (EC 3.2.1.20, 3.2.1.74), encoded by KPN_00852 or malZ [KPN_00344]. MetaNetX MNXR101621.
- H2O + Maltotetraose → D-Glucose + Maltotriose C18H32O16 in the cytosol. Maltodextrin glucosidase (maltotetraose), encoded by KPN_00852 or malZ [KPN_00344]. MetaNetX MNXR101620.
- Maltose C12H22O11 + Maltotriose C18H32O16 → D-Glucose + Maltotetraose in the cytosol. Amylomaltase (maltotriose) (EC 2.4.1.25), encoded by malQ [KPN_03786]. MetaNetX MNXR95800.
- H2O + Maltotriose C18H32O16 → D-Glucose + Maltose C12H22O11 in the cytosol. Maltodextrin glucosidase (maltotriose) (EC 3.2.1.20), encoded by KPN_00852 or malZ [KPN_00344]. MetaNetX MNXR101619.
- Acetyl-CoA + Maltose C12H22O11 ⇌ Acetyl-maltose + Coenzyme A in the cytosol. Maltose O-acetyltransferase (EC 2.3.1.79), encoded by maa [KPN_00440]. KEGG R01556, R06251; MetaNetX MNXR101351.
- 1,4-alpha-D-glucan → Maltohexaose in the periplasm. Alpha-amylase (periplasm), encoded by malS [KPN_03935]. MetaNetX MNXR95153.
- Arbutin 6-phosphate + H2O → D-Glucose 6-phosphate + Hydroquinone in the cytosol. Arbutin 6-phosphate glucohydrolase (EC 3.2.1.86), encoded by bglA [KPN_03330]. MetaNetX MNXR95165.
- D-Glyceraldehyde + H+ + Nicotinamide adenine dinucleotide - reduced ⇌ Glycerol + Nicotinamide adenine dinucleotide in the cytosol. Alcohol dehydrogenase (glycerol) (EC 1.1.1.72, 1.1.1.21), encoded by KPN_01952. Rhea 30029, 30027; KEGG R01036; MetaNetX MNXR95709.
- ATP C10H12N5O13P3 + Glycerol → ADP C10H12N5O10P2 + Glycerol 3-phosphate + H+ in the cytosol. Glycerol kinase (EC 2.7.1.30), encoded by glpK [KPN_04011]. Rhea 21644, 21645; KEGG R00847; MetaNetX MNXR100348.
- Glycerol 3-phosphate + H2O → Glycerol + Phosphate in the cytosol. Glycerol-3-phosphatase (EC 3.1.3.2, 3.1.3.21), encoded by ybiV [KPN_00856]. KEGG R00841; MetaNetX MNXR99894.
- Glycerol + Nicotinamide adenine dinucleotide → Dihydroxyacetone + H+ + Nicotinamide adenine dinucleotide - reduced in the cytosol. Glycerol dehydrogenase (EC 1.1.1.6), encoded by dhaD [KPN_03494] or gldA [KPN_04241]. Rhea 13770, 13772; KEGG R01034; MetaNetX MNXR100326.
- ATP C10H12N5O13P3 + Dihydroxyacetone → ADP C10H12N5O10P2 + Dihydroxyacetone phosphate + H+ in the cytosol. Dihydroxyacetone kinase (EC 2.7.1.29), encoded by dhaK [KPN_03498]. Rhea 15776, 15774; KEGG R01011; MetaNetX MNXR97361.
- Dihydroxyacetone + Phosphoenolpyruvate → Dihydroxyacetone phosphate + Pyruvate in the cytosol. Dihydroxyacetone phosphotransferase (EC 2.7.1.121), encoded by dhaL [KPN_03496] and dhaK [KPN_03495] and ptsI [KPN_02763] and dhaM [KPN_03497] and ptsH [KPN_02762]. Rhea 18383, 18382; KEGG R01012; MetaNetX MNXR97364.
- L-ascorbate-6-phosphate + H2O → 3-keto-L-gulonate-6-phosphate + H+ in the cytosol. L-ascorbate 6-phosphate lactonase (EC 3.1.1.-), encoded by yjfR [KPN_04585]. Rhea 28803, 28804; KEGG R07677; MetaNetX MNXR138067.
- 3-keto-L-gulonate-6-phosphate + H+ → CO2 + L-Xylulose 5-phosphate in the cytosol. 3-keto-L-gulonate 6-phosphate decarboxylase (EC 4.1.1.85), encoded by sgaH [KPN_04589]. Rhea 14353, 14356; KEGG R07125; MetaNetX MNXR100935.
- L-Xylulose 5-phosphate → L-Ribulose 5-phosphate in the cytosol. L-xylulose 5-phosphate 3-epimerase (EC 5.-.-.-, 5.1.3.22), encoded by sgaU [KPN_04590]. Rhea 18498, 18500; KEGG R03244; MetaNetX MNXR105224.
- L-Ribulose 5-phosphate ⇌ D-Xylulose 5-phosphate in the cytosol. L-ribulose-phosphate 4-epimerase (EC 5.1.3.4), encoded by sgaE [KPN_04591] or araD [KPN_00060]. Rhea 22370, 22371; KEGG R05850; MetaNetX MNXR103434.
- H2O + Nicotinamide adenine dinucleotide + Phenylacetaldehyde → 2 H+ + Nicotinamide adenine dinucleotide - reduced + Phenylacetic acid in the cytosol. Aldehyde dehydrogenase (phenylacetaldehyde, NAD) (EC 1.2.1.5, 1.2.1.39), encoded by feaB [KPN_01455]. Rhea 21392, 21395; KEGG R02536; MetaNetX MNXR95743.
- ATP C10H12N5O13P3 + Coenzyme A + Phenylacetic acid → AMP C10H12N5O7P + Phenylacetyl-CoA + Diphosphate in the cytosol. Phenylacetate-CoA ligase (EC 6.2.1.30), encoded by paaK [KPN_01479]. Rhea 20959, 20958; KEGG R02539; MetaNetX MNXR102315.
- D-Allose 6-phosphate ⇌ Allulose 6-phosphate in the cytosol. Allose 6-phosphate isomerase (EC 5.3.1.6), encoded by KPN_01125. Rhea 28430, 28433; KEGG R09030; MetaNetX MNXR95766.
- Acetyl-CoA + Butyrate (n-C4:0) → Acetate + Butanoyl-CoA in the cytosol. Acetyl-CoA:butyrate-CoA transferase (EC 2.8.3.8), encoded by KPN_02054 and KPN_01538. MetaNetX MNXR96217.
- D-Altronate → 2-Dehydro-3-deoxy-D-gluconate + H2O in the cytosol. Altronate hydrolase (EC 4.2.1.7), encoded by uxaA [KPN_03519]. Rhea 15959, 15960; KEGG R01540; MetaNetX MNXR138045.
- 2-Dehydro-3-deoxy-D-gluconate + ATP C10H12N5O13P3 → 2-Dehydro-3-deoxy-D-gluconate 6-phosphate + ADP C10H12N5O10P2 + H+ in the cytosol. 2-dehydro-3-deoxygluconokinase (EC 2.7.1.45, 2.7.1.178), encoded by kdgK [KPN_03876]. Rhea 14799, 14797; KEGG R01541; MetaNetX MNXR138209.
- N-Acetyl-D-mannosamine 6-phosphate ⇌ N-Acetyl-D-glucosamine 6-phosphate in the cytosol. N-acetylmannosamine 6-phosphate epimerase (EC 5.1.3.9), encoded by nanE [KPN_03626]. Rhea 25259, 25257; KEGG R02087; MetaNetX MNXR95804.
- N-Acetyl-D-glucosamine 6-phosphate + H2O → Acetate + D-Glucosamine 6-phosphate in the cytosol. N-acetylglucosamine-6-phosphate deacetylase (EC 3.5.1.25), encoded by nagA [KPN_00698]. Rhea 22936, 22938; KEGG R02059; MetaNetX MNXR95528.
- D-Glucosamine 6-phosphate + H2O → D-Fructose 6-phosphate + Ammonium in the cytosol. Glucosamine-6-phosphate deaminase (EC 3.5.99.6), encoded by nagB [KPN_00699]. KEGG R00765; MetaNetX MNXR99905.
- Cytidine + H2O → Cytosine + D-Ribose in the cytosol. Cytidine hydrolase (EC 3.2.2.3, 3.2.2.8), encoded by rihC [KPN_00025] or KPN_01912. Rhea 27958, 27959; KEGG R02137; MetaNetX MNXR97040.
- L-Arabinose ⇌ L-Ribulose in the cytosol. L-arabinose isomerase (EC 5.3.1.4, 5.3.1.5), encoded by araA [KPN_00061]. MetaNetX MNXR95922.
- ATP C10H12N5O13P3 + L-Ribulose → ADP C10H12N5O10P2 + H+ + L-Ribulose 5-phosphate in the cytosol. L-ribulokinase (L-ribulose) (EC 2.7.1.16), encoded by araB [KPN_00062]. Rhea 22075, 22072; KEGG R02439; MetaNetX MNXR103433.
- 2,3-diaminopropionate + H2O → 2 Ammonium + Pyruvate in the cytosol. 2,3-diaminopropionate amonnia lyase (EC 4.3.1.15), encoded by KPN_00963. Rhea 22085, 22087; KEGG R00195; MetaNetX MNXR97138.
- 2,5-diketo-D-gluconate + H+ + Nicotinamide adenine dinucleotide phosphate - reduced → 2-Dehydro-L-gulonate + Nicotinamide adenine dinucleotide phosphate in the cytosol. 2,5-diketo-D-gluconate reductase, encoded by dkgB [KPN_00221] or dkgA [KPN_03432]. MetaNetX MNXR97489.
- 2-Dehydro-L-gulonate + H+ + Nicotinamide adenine dinucleotide - reduced → L-Idonate + Nicotinamide adenine dinucleotide in the cytosol. 2-dehydro-L-gulonate reductase (NADH), encoded by tkrA [KPN_03915]. MetaNetX MNXR94787.
- 2-Dehydro-L-gulonate + H+ + Nicotinamide adenine dinucleotide phosphate - reduced → L-Idonate + Nicotinamide adenine dinucleotide phosphate in the cytosol. 2-dehydro-L-gulonate reductase (NADPH), encoded by tkrA [KPN_03915]. MetaNetX MNXR94788.
- 2,5-diketo-D-gluconate + H+ + Nicotinamide adenine dinucleotide - reduced → 5-Dehydro-D-gluconate + Nicotinamide adenine dinucleotide in the cytosol. 2,5-diketo-D-gluconate reductase (NADH), encoded by tkrA [KPN_03915]. Rhea 30103, 30105; MetaNetX MNXR97490.
- 2,5-diketo-D-gluconate + H+ + Nicotinamide adenine dinucleotide phosphate - reduced → 5-Dehydro-D-gluconate + Nicotinamide adenine dinucleotide phosphate in the cytosol. 2,5-diketo-D-gluconate reductase (NADPH) (EC 1.1.1.215), encoded by tkrA [KPN_03915]. Rhea 27637, 27635; KEGG R08879; MetaNetX MNXR97491.
- L-Fucose ⇌ L-fuculose in the cytosol. L-fucose isomerase (EC 5.3.1.3), encoded by fucI [KPN_03153]. MetaNetX MNXR99468.
- ATP C10H12N5O13P3 + L-fuculose → ADP C10H12N5O10P2 + L-Fuculose 1-phosphate + H+ in the cytosol. L-fuculokinase (EC 2.7.1.51), encoded by fucK [KPN_03154]. Rhea 12376, 12378; KEGG R03241; MetaNetX MNXR99469.
- Glycerol 2-phosphate + H2O → Glycerol + Phosphate in the periplasm. Glycerol 2-phosphate phosphatase (periplasmic) (EC 3.1.3.19), encoded by aphA [KPN_04442]. Rhea 13106, 13108; KEGG R01043; MetaNetX MNXR99852.
- Beta D-Galactose → D-Galactose in the periplasm. Aldose-1-epimerase (EC 5.1.3.3), encoded by galM [KPN_00770]. Rhea 28677, 28675; MetaNetX MNXR99987.
- H2O + Melibiose C12H22O11 → D-Galactose + D-Glucose in the cytosol. A-galactosidase (melibiose) (EC 3.2.1.22), encoded by KPN_00852 or malZ [KPN_00344] or melA [KPN_04505] or KPN_04203 or melA [KPN_04505] or KPN_04203. MetaNetX MNXR138470.
- ATP C10H12N5O13P3 + D-Galactose ⇌ ADP C10H12N5O10P2 + Alpha-D-Galactose 1-phosphate + H+ in the cytosol. Galactokinase (EC 2.7.1.6), encoded by galK [KPN_00771]. Rhea 13556, 13554; KEGG R01092; MetaNetX MNXR99985.
- D-Galactarate → 5-Dehydro-4-deoxy-D-glucarate + H2O in the cytosol. Galactarate dehydratase (EC 4.2.1.42), encoded by garD [KPN_03540]. Rhea 16008, 16006; KEGG R05608; MetaNetX MNXR99955.
- 5-Dehydro-4-deoxy-D-glucarate → 2-Hydroxy-3-oxopropanoate + Pyruvate in the cytosol. 5-dehydro-4-deoxyglucarate aldolase (EC 4.1.2.20), encoded by garL [KPN_03538]. Rhea 27727, 27726; KEGG R02754; MetaNetX MNXR100219.
- D-Glucarate → 5-Dehydro-4-deoxy-D-glucarate + H2O in the cytosol. Glucarate dehydratase (EC 4.2.1.40), encoded by gudD [KPN_03130] or gudX [KPN_03131]. Rhea 14574, 14576; KEGG R02752; MetaNetX MNXR100220.
- Galactitol 1-phosphate + Nicotinamide adenine dinucleotide ⇌ H+ + Nicotinamide adenine dinucleotide - reduced + D-Tagatose 6-phosphate in the cytosol. Galactitol-1-phosphate dehydrogenase (EC 1.1.1.251), encoded by gatD [KPN_03551]. KEGG R05571; MetaNetX MNXR100275.
- ATP C10H12N5O13P3 + D-Tagatose 6-phosphate → ADP C10H12N5O10P2 + H+ + D-Tagatose 1,6-biphosphate in the cytosol. Phosphofructokinase (EC 2.7.1.11, 2.7.1.144, 2.7.1.56), encoded by pfkA [KPN_04223]. Rhea 12420, 12421; KEGG R03236; MetaNetX MNXR102509.
- D-Glucuronate ⇌ D-Fructuronate in the cytosol. Glucuronate isomerase (D-glucuronate) (EC 5.3.1.12), encoded by uxaC [KPN_03520]. Rhea 13051, 13050; KEGG R01482; MetaNetX MNXR100468.
- D-Galacturonate ⇌ D-Tagaturonate in the cytosol. Glucuronate isomerase (D-galacturonate) (EC 5.3.1.12), encoded by uxaC [KPN_03520]. KEGG R01983; MetaNetX MNXR100469.
- D-Altronate + Nicotinamide adenine dinucleotide ⇌ H+ + Nicotinamide adenine dinucleotide - reduced + D-Tagaturonate in the cytosol. Tagaturonate reductase (EC 1.1.1.58), encoded by uxaB [KPN_01640]. Rhea 17816, 17814; KEGG R02555; MetaNetX MNXR104710.
- Acetyl-CoA + Hexanoate (n-C6:0) → Acetate + Hexanoyl-CoA (n-C6:0CoA) in the cytosol. Acetyl-CoA:hexanoate-CoA transferase (EC 2.8.3.8), encoded by KPN_02054 and KPN_01538. MetaNetX MNXR100751.
- ATP C10H12N5O13P3 + D-Fructose 1-phosphate → ADP C10H12N5O10P2 + D-Fructose 1,6-bisphosphate + H+ in the cytosol. Fructose-1-phosphate kinase (EC 2.7.1.56), encoded by fruK [KPN_02599]. Rhea 14216, 14213; MetaNetX MNXR99652.
- D-Galactonate → 2-Dehydro-3-deoxy-D-galactonate + H2O in the cytosol. Galactonate dehydratase (EC 4.2.1.140, 4.2.1.6), encoded by dgoD [KPN_04095]. Rhea 18651, 18652; KEGG R03033; MetaNetX MNXR99957.
- 2-Dehydro-3-deoxy-D-galactonate + ATP C10H12N5O13P3 → 2-Dehydro-3-deoxy-D-galactonate 6-phosphate + ADP C10H12N5O10P2 + H+ in the cytosol. 2-dehydro-3-deoxygalactonokinase (EC 2.7.1.58, 2.7.1.178), encoded by dgoK [KPN_04097]. Rhea 16527, 16525; KEGG R03387; MetaNetX MNXR97213.
- H+ + Hydroxypyruvate + Nicotinamide adenine dinucleotide - reduced → (R)-Glycerate + Nicotinamide adenine dinucleotide in the cytosol. Hydroxypyruvate reductase (NADH) (EC 1.1.1.26, 1.1.1.29, 1.1.1.81), encoded by tkrA [KPN_03915] or ycdW [KPN_01056]. Rhea 17906, 17907; KEGG R01388; MetaNetX MNXR100325.
- H+ + Hydroxypyruvate + Nicotinamide adenine dinucleotide phosphate - reduced → (R)-Glycerate + Nicotinamide adenine dinucleotide phosphate in the cytosol. Hydroxypyruvate reductase (NADPH) (EC 1.1.1.79, 1.1.1.81), encoded by ycdW [KPN_01056] or tkrA [KPN_03915]. Rhea 18660, 18659; KEGG R01392; MetaNetX MNXR100336.
- H2O + Lactose C12H22O11 → D-Galactose + D-Glucose in the cytosol. B-galactosidase (EC 3.2.1.23, 3.2.1.108), encoded by lacZ [KPN_01610]. Rhea 10077, 10078; KEGG R06114, R01100; MetaNetX MNXR101000.
- L-Lyxose → L-Xylulose in the cytosol. Lyxose isomerase (EC 5.3.1.-), encoded by rhaA [KPN_04212]. KEGG R01906; MetaNetX MNXR138561.
- ATP C10H12N5O13P3 + L-Xylulose → ADP C10H12N5O10P2 + H+ + L-Xylulose 5-phosphate in the cytosol. L-xylulokinase (EC 2.7.1.53), encoded by araB [KPN_00062]. Rhea 18871, 18872; KEGG R01901; MetaNetX MNXR138925.
- H2O + Lactose C12H22O11 → D-Galactose + D-Glucose in the periplasm. B-galactosidase (EC 3.2.1.23, 3.2.1.108), encoded by bglX [KPN_02568]. Rhea 10077, 10078; KEGG R06114, R01100; MetaNetX MNXR101000.
- D-Malate + Nicotinamide adenine dinucleotide → CO2 + Nicotinamide adenine dinucleotide - reduced + Pyruvate in the cytosol. Malate decarboxylating oxidoreductase (decarboxylating) (EC 1.1.1.83), encoded by KPN_01015. Rhea 18366, 18365; KEGG R00215; MetaNetX MNXR101339.
- D-Mannonate → 2-Dehydro-3-deoxy-D-gluconate + H2O in the cytosol. D-mannonate hydrolyase (EC 4.2.1.8), encoded by KPN_02604. Rhea 20098, 20097; KEGG R05606; MetaNetX MNXR138624.
- 2-Oxobutanoate + Coenzyme A → Formate + Propanoyl-CoA in the cytosol. 2-Oxobutanoate formate lyase (EC 2.3.1.54), encoded by (pflB [KPN_00931] and pflA [KPN_00930]) or (yfiD [KPN_02902] and pflA [KPN_00930] and pflB [KPN_00931]). Rhea 28055, 28056; KEGG R06987; MetaNetX MNXR102135.
- D-Mannose 1-phosphate ⇌ D-Mannose 6-phosphate in the cytosol. Phosphomannomutase (EC 5.4.2.8), no gene assigned. Rhea 11141, 11143; KEGG R01818; MetaNetX MNXR101729.
- H2O + D-Mannose 6-phosphate → D-Mannose + Phosphate in the cytosol. Mannose 6-phosphate phosphatase, encoded by ybiV [KPN_00856]. Rhea 28556, 28557; MetaNetX MNXR101671.
- 2-Phosphoglycolate + H2O → Glycolate C2H3O3 + Phosphate in the cytosol. Phosphoglycolate phosphatase (EC 3.1.3.18), encoded by gph [KPN_03756]. Rhea 14369, 14371; KEGG R01334; MetaNetX MNXR102543.
- L-Rhamnose ⇌ L-Rhamnulose in the cytosol. L-rhamnose isomerase (EC 5.3.1.14), encoded by rhaA [KPN_04212]. Rhea 23161, 23163; KEGG R02437; MetaNetX MNXR104038.
- ATP C10H12N5O13P3 + L-Rhamnulose → ADP C10H12N5O10P2 + H+ + L-Rhamnulose 1-phosphate in the cytosol. Rhamnulokinase (EC 2.7.1.5), encoded by rhaB [KPN_04213]. Rhea 20119, 20117; KEGG R03014; MetaNetX MNXR104039.
- ATP C10H12N5O13P3 + D-Ribose 1,5-bisphosphate → ADP C10H12N5O10P2 + 5-Phospho-alpha-D-ribose 1-diphosphate in the cytosol. Ribose-1,5-bisphosphokinase (EC 2.7.4.23), encoded by phnN [KPN_04492]. Rhea 20110, 20111; KEGG R06836; MetaNetX MNXR103407.
- H2O + Alpha-D-Ribose 5-phosphate → Phosphate + D-Ribose in the periplasm. Ribose 5-phosphate phosphatase, encoded by aphA [KPN_04442]. MetaNetX MNXR103410.
- 2-Deoxy-D-ribose 1-phosphate ⇌ 2-Deoxy-D-ribose 5-phosphate in the cytosol. Phosphopentomutase 2 (deoxyribose) (EC 5.4.2.7), encoded by deoB [KPN_04839]. Rhea 25208, 27660; KEGG R02749; MetaNetX MNXR103116.
- 2-Deoxy-D-ribose 5-phosphate → Acetaldehyde + Glyceraldehyde 3-phosphate in the cytosol. Deoxyribose-phosphate aldolase (EC 4.1.2.4), encoded by deoC [KPN_04837]. Rhea 12823, 12822; KEGG R01066; MetaNetX MNXR97787.
- 2-Oxoglutarate + O2 + Taurine C2H7NO3S → Aminoacetaldehyde + CO2 + H+ + Sulfite + Succinate in the cytosol. Taurine dioxygenase (EC 1.14.11.17), encoded by tauD [KPN_00314]. Rhea 15909, 15910; KEGG R05320; MetaNetX MNXR104730.
- ATP C10H12N5O13P3 + Lipid A Disaccharide → ADP C10H12N5O10P2 + H+ + 2,3,2'3'-Tetrakis(beta-hydroxymyristoyl)-D-glucosaminyl-1,6-beta-D-glucosamine 1,4'-bisphosphate in the cytosol. Tetraacyldisaccharide 4'kinase (EC 2.7.1.130), encoded by lpxK [KPN_00942]. Rhea 20702, 20701; KEGG R04657; MetaNetX MNXR104762.
- L-tartrate → H2O + Oxaloacetate in the cytosol. L(+)-tartrate dehydratase (EC 4.2.1.32), encoded by KPN_03640 and KPN_03639. Rhea 15413, 15416; KEGG R00339; MetaNetX MNXR104718.
- H2O + Trehalose → 2 D-Glucose in the periplasm. Alpha,alpha-trehalase (periplasm) (EC 3.2.1.28), encoded by treA [KPN_02303]. Rhea 20868, 20869; KEGG R00010, R06103; MetaNetX MNXR95163.
- H2O + UDPgalactose → Alpha-D-Galactose 1-phosphate + 2 H+ + UMP C9H11N2O9P in the periplasm. UDPgalactose pyrophosphohydrolase (EC 3.6.1.45), encoded by ushA [KPN_00461]. MetaNetX MNXR105060.
- Alpha-D-Galactose 1-phosphate + H2O → D-Galactose + Phosphate in the periplasm. D-galactose 1-phosphatase (EC 3.1.3.94), encoded by agp [KPN_01027]. Rhea 29316, 29317; KEGG R10622; MetaNetX MNXR99922.
- H2O + UDPglucose → D-Glucose 1-phosphate + 2 H+ + UMP C9H11N2O9P in the periplasm. UDPglucose pyrophosphohydrolase (EC 3.6.1.8, 3.6.1.45, 3.6.1.9), encoded by ushA [KPN_00461]. Rhea 29558, 29557; KEGG R00287; MetaNetX MNXR143430.
- H2O + UDP-D-glucuronate → D-Glucuronate 1-phosphate + 2 H+ + UMP C9H11N2O9P in the periplasm. UDP-D-glucuronate pyrophosphohydrolase (periplasm), encoded by ushA [KPN_00461]. Rhea 29562, 29559; MetaNetX MNXR105055.
- H2O + UDP-N-acetyl-D-galactosamine → N-Acetyl-D-galactosamine 1-phosphate + 2 H+ + UMP C9H11N2O9P in the periplasm. UDP-N-acetyl-D-galactosamine pyrophosphohydrolase (periplasm) (EC 3.6.1.45), encoded by ushA [KPN_00461]. MetaNetX MNXR105017.
- H2O + UDP-N-acetyl-D-glucosamine → N-Acetyl-D-glucosamine 1-phosphate + 2 H+ + UMP C9H11N2O9P in the periplasm. UDP-N-acetyl-D-glucosamine pyrophosphohydrolase (periplasm) (EC 3.6.1.45), encoded by ushA [KPN_00461]. MetaNetX MNXR105020.
- H2O + Uridine → D-Ribose + Uracil in the cytosol. Uridine hydrolase (EC 3.2.2.3), encoded by KPN_01912 or rihC [KPN_00025]. Rhea 15580, 15578; KEGG R01080; MetaNetX MNXR105161.
- D-Xylose ⇌ D-Xylulose in the cytosol. Xylose isomerase (EC 5.3.1.5), encoded by xylA [KPN_03929]. Rhea 22818, 22816; KEGG R01432; MetaNetX MNXR105253.
- ATP C10H12N5O13P3 + D-Xylulose → ADP C10H12N5O10P2 + H+ + D-Xylulose 5-phosphate in the cytosol. Xylulokinase (EC 2.7.1.17), encoded by xylB [KPN_03928] or KPN_02542 or araB [KPN_00062]. Rhea 10966, 10965; KEGG R01639; MetaNetX MNXR105255.
- Gamma-glutamyl-gamma-butyraldehyde + H2O + Nicotinamide adenine dinucleotide phosphate ⇌ Gamma-glutamyl-gamma aminobutyric acid + 2 H+ + Nicotinamide adenine dinucleotide phosphate - reduced in the cytosol. Gamma-glutamyl-gamma aminobutyric acid dehydrogenase (EC 1.2.1.-), encoded by KPN_01018. Rhea 28410, 28412; KEGG R07418; MetaNetX MNXR100113.
- Gamma-glutamyl-gamma aminobutyric acid + H2O → 4-Aminobutanoate + L-Glutamate in the cytosol. Gamma-glutamyl-gamma-aminobutyric acid hydrolase (EC 3.5.1.94), encoded by KPN_01020. Rhea 19740, 19739; KEGG R07419; MetaNetX MNXR100114.
- ATP C10H12N5O13P3 + L-Glutamate + Putrescine → ADP C10H12N5O10P2 + Gamma-glutamyl-putrescine + H+ + Phosphate in the cytosol. Gamma glutamyl putrescine synthase (EC 6.3.1.11), encoded by KPN_01021. MetaNetX MNXR100132.
- Gamma-glutamyl-putrescine + H2O + O2 → Gamma-glutamyl-gamma-butyraldehyde + Hydrogen peroxide + Ammonium in the cytosol. Gamma glutamyl putrescine oxidase, encoded by KPN_01017. MetaNetX MNXR100131.